Phosphatidylcholines
Homo sapiens, Comparative Toxicogenomics Database, MeSH D010713

Phosphatidylcholines results in decreased activity of protein:
- CRP (PMID 16962105)

Phosphatidylcholines affects the activity of protein:
- CYP1A2 (PMID 15966743)

Interactions in context:
- ABCB1 protein affects the export of Phosphatidylcholines (PMID 11147995)
- ABCB1 protein affects the transport of Phosphatidylcholines (PMID 11745043)
- ABCB4 protein affects the export of Phosphatidylcholines (PMID 15696852)
- PEMT protein promotes the reaction [AHR protein results in increased abundance of Phosphatidylcholines] (PMID 29416063)
- [rubitecan co-treated with Phosphatidylcholines] results in increased expression of AIFM1 protein (PMID 21695227)
- [[APP protein modified form binds to Copper] which co-treated with Ascorbic Acid] results in increased oxidation of Phosphatidylcholines (PMID 17964426)
- [[[APP protein modified form binds to Copper] which co-treated with Ascorbic Acid] results in increased oxidation of Phosphatidylcholines] which results in increased chemical synthesis of phosphatidylcholine hydroperoxide (PMID 17964426)
- Edetic Acid inhibits the reaction [[[[APP protein modified form binds to Copper] which co-treated with Ascorbic Acid] results in increased oxidation of Phosphatidylcholines] which results in increased chemical synthesis of phosphatidylcholine hydroperoxide] (PMID 17964426)
- Penicillamine inhibits the reaction [[[[APP protein modified form binds to Copper] which co-treated with Ascorbic Acid] results in increased oxidation of Phosphatidylcholines] which results in increased chemical synthesis of phosphatidylcholine hydroperoxide] (PMID 17964426)
- Trientine inhibits the reaction [[[[APP protein modified form binds to Copper] which co-treated with Ascorbic Acid] results in increased oxidation of Phosphatidylcholines] which results in increased chemical synthesis of phosphatidylcholine hydroperoxide] (PMID 17964426)
- [rubitecan co-treated with Phosphatidylcholines] results in increased expression of BAX protein (PMID 21695227)
- [rubitecan co-treated with Phosphatidylcholines] results in decreased expression of BCL2 protein (PMID 21695227)
- [rubitecan co-treated with Phosphatidylcholines] results in increased expression of CASP3 protein (PMID 21695227)
- [rubitecan co-treated with Phosphatidylcholines] results in increased expression of CASP8 protein (PMID 21695227)
- [rubitecan co-treated with Phosphatidylcholines] results in increased expression of CASP9 protein (PMID 21695227)
- [rubitecan co-treated with Phosphatidylcholines] results in decreased expression of CCND1 protein (PMID 21695227)
- Phosphatidylcholines promotes the reaction [rubitecan results in decreased expression of CCNE1 protein] (PMID 21695227)
- [rubitecan co-treated with Phosphatidylcholines] results in decreased expression of CDK2 protein (PMID 21695227)
- [rubitecan co-treated with Phosphatidylcholines] results in increased expression of CDKN1A protein (PMID 21695227)
- [rubitecan co-treated with Phosphatidylcholines] results in increased expression of CDKN1B protein (PMID 21695227)
- CRP protein binds to Phosphatidylcholines (PMID 16962105)
- ENPP7 protein results in increased hydrolysis of Phosphatidylcholines (PMID 12885774)
- [Orlistat results in decreased activity of FASN protein] which results in decreased abundance of Phosphatidylcholines (PMID 18723500)
- GPX4 mutant form promotes the reaction [TNF protein results in increased abundance of Phosphatidylcholines metabolite] (PMID 22433871)
- GPX4 protein inhibits the reaction [TNF protein results in increased abundance of Phosphatidylcholines metabolite] (PMID 22433871)
- NOX4 mutant form inhibits the reaction [TNF protein results in increased abundance of Phosphatidylcholines metabolite] (PMID 22433871)
- PAFAH2 inhibits the reaction [TNF protein results in increased abundance of Phosphatidylcholines metabolite] (PMID 22433871)
- PCYT1A protein promotes the reaction [PLPP6 protein results in increased chemical synthesis of Phosphatidylcholines] (PMID 18930839)
- PLPP6 protein results in increased chemical synthesis of Phosphatidylcholines (PMID 18930839)
- PNPLA6 protein affects the abundance of Phosphatidylcholines (PMID 36336212)
- PTEN protein binds to Phosphatidylcholines (PMID 15313215)
- [TXN protein binds to PTEN protein] inhibits the reaction [PTEN protein binds to Phosphatidylcholines] (PMID 15313215)
- Ozone inhibits the reaction [[SFTPA1 protein polymorphism binds to SFTPA2 protein polymorphism] inhibits the reaction [Adenosine Triphosphate results in increased secretion of Phosphatidylcholines]] (PMID 15065867)
- Ozone inhibits the reaction [SFTPA1 protein polymorphism inhibits the reaction [Adenosine Triphosphate results in increased secretion of Phosphatidylcholines]] (PMID 15065867)
- [SFTPA1 protein polymorphism binds to SFTPA2 protein polymorphism] inhibits the reaction [Adenosine Triphosphate results in increased secretion of Phosphatidylcholines] (PMID 15065867)
- Ozone inhibits the reaction [SFTPA2 protein polymorphism inhibits the reaction [Adenosine Triphosphate results in increased secretion of Phosphatidylcholines]] (PMID 15065867)
- SFTPA2 protein polymorphism inhibits the reaction [Adenosine Triphosphate results in increased secretion of Phosphatidylcholines] (PMID 15065867)
- TNF protein results in increased abundance of Phosphatidylcholines metabolite (PMID 22433871)
- Phosphatidylcholines inhibits the reaction [rubitecan results in increased expression of TP53 protein] (PMID 21695227)

Effects on cell and tissue processes:
- [aristolochic acid I affects cellular metabolic process] which results in increased abundance of Phosphatidylcholines, in Kidney, Cell Line (PMID 33212167)
- [geraniol affects choline metabolic process] which results in decreased chemical synthesis of Phosphatidylcholines, in Hep G2 Cells (PMID 23668785)
- [mono-(2-ethylhexyl)phthalate affects glycerophospholipid biosynthetic process] which affects the abundance of Phosphatidylcholines, in Placenta, Trophoblasts, Cells, Cultured (PMID 30810372)
- [[Vehicle Emissions results in increased abundance of Particulate Matter] which affects glycerophospholipid metabolic process] which results in increased abundance of Phosphatidylcholines, in A549 Cells (PMID 37832483)
- [bisphenol A results in decreased lipid homeostasis] which results in increased abundance of Phosphatidylcholines, in Hepatocytes, Cell Line, Tumor (PMID 32353385)
- [Fenofibrate results in decreased lipid homeostasis] which results in decreased abundance of Phosphatidylcholines, in Hepatocytes, Cell Line, Tumor (PMID 32353385)
- [perfluorooctane sulfonic acid results in decreased lipid homeostasis] which results in decreased abundance of Phosphatidylcholines, in Hepatocytes, Cell Line, Tumor (PMID 32353385)
- [perfluorooctanoic acid results in decreased lipid homeostasis] which results in increased abundance of Phosphatidylcholines, in Hepatocytes, Cell Line, Tumor (PMID 32353385)
- [Rosiglitazone results in decreased lipid homeostasis] which results in increased abundance of Phosphatidylcholines, in Hepatocytes, Cell Line, Tumor (PMID 32353385)
- [tributyltin results in decreased lipid homeostasis] which results in increased abundance of Phosphatidylcholines, in Hepatocytes, Cell Line, Tumor (PMID 32353385)
- [Fluoxetine affects lipid metabolic process] which results in increased abundance of Phosphatidylcholines, in Neuroepithelial Cells, Stem Cells (PMID 37386098)
- [Isoniazid affects lipid modification] which affects the lipidation of Phosphatidylcholines, in Hep G2 Cells (PMID 40015660)
- [Aerosols affects membrane raft organization] which results in decreased abundance of Phosphatidylcholines, in A549 Cells, Membrane Microdomains (PMID 33469865)
- [Aerosols affects membrane raft organization] which results in increased abundance of Phosphatidylcholines, in A549 Cells, Membrane Microdomains (PMID 33469865)
- Nicotine inhibits the reaction [[Aerosols affects membrane raft organization] which results in decreased abundance of Phosphatidylcholines], in A549 Cells, Membrane Microdomains (PMID 33469865)
- Nicotine promotes the reaction [[Aerosols affects membrane raft organization] which results in increased abundance of Phosphatidylcholines], in A549 Cells, Membrane Microdomains (PMID 33469865)
- [[Air Pollutants results in increased abundance of Ozone] which affects phosphatidylcholine metabolic process] which affects the abundance of Phosphatidylcholines, in Serum (PMID 35091019)
- [bisphenol A affects phosphatidylcholine metabolic process] which results in increased export of Phosphatidylcholines, in Mesenchymal Stem Cells, Cells, Cultured, Adipocytes (PMID 38048832)
- [Cantharidin affects phosphatidylcholine metabolic process] which affects the abundance of Phosphatidylcholines, in Kidney Tubules, Proximal, Cell Line, Transformed (PMID 33152469)
- [ortho-topolin riboside affects phosphatidylcholine metabolic process] which affects the abundance of Phosphatidylcholines, in Lung, Cell Line, Tumor (PMID 35066937)
- [ortho-topolin riboside affects phosphatidylcholine metabolic process] which affects the abundance of Phosphatidylcholines, in Lung, Cell Line (PMID 35066937)
- [ortho-topolin riboside affects phosphatidylcholine metabolic process] which results in increased abundance of Phosphatidylcholines, in A549 Cells (PMID 35066937)
- [Triclosan affects phosphatidylcholine metabolic process] which results in decreased export of Phosphatidylcholines, in Mesenchymal Stem Cells, Cells, Cultured, Adipocytes (PMID 38048832)
- [[Cadmium Chloride results in increased abundance of Cadmium] which affects phospholipid metabolic process] which results in decreased abundance of Phosphatidylcholines, in Adipocytes, Cells, Cultured (PMID 35301059)
- [epigallocatechin gallate affects regulation of cellular metabolic process] which results in increased abundance of Phosphatidylcholines, in HT29 Cells (PMID 32512070)
- geraniol promotes the reaction [[Simvastatin affects regulation of lipid biosynthetic process] which results in increased chemical synthesis of Phosphatidylcholines], in Hep G2 Cells (PMID 21735455)
- [Simvastatin affects regulation of lipid biosynthetic process] which results in increased chemical synthesis of Phosphatidylcholines, in Hep G2 Cells (PMID 21735455)
- [bisphenol A affects regulation of lipid metabolic process] which affects the abundance of Phosphatidylcholines, in MCF-7 Cells (PMID 27514991)
- [[bisphenol A co-treated with Cadmium Chloride] affects regulation of lipid metabolic process] which affects the abundance of Phosphatidylcholines, in MCF-7 Cells (PMID 27514991)
- [Estradiol affects regulation of lipid metabolic process] which affects the abundance of Phosphatidylcholines, in MCF-7 Cells (PMID 27514991)
- [[Estradiol co-treated with Cadmium Chloride] affects regulation of lipid metabolic process] which results in increased abundance of Phosphatidylcholines, in MCF-7 Cells (PMID 27514991)
- [Ceramides affects regulation of phospholipid metabolic process] which results in decreased abundance of Phosphatidylcholines, in HL-60 Cells (PMID 9727944)
